A biosynthetic gene cluster
Organism: Serratia plymuthica (NCBI taxon 82996)
Biosynthetic class: NRPS, Type I; PKS
Locus: JX315604.1
Annotation: completeness unknown, quality questionable.

Genes, in cluster order
- oocA (AFX60323.1; 295 aa, + strand): alpha/beta hydrolase. predicted role: biosynthetic, additional; domains PF00561, Abhydrolase_6
- oocB (AFX60324.1; 201 aa, + strand): efflux protein
- oocC (AFX60325.1; 249 aa, - strand): enoyl-CoA hydratase. predicted role: biosynthetic, additional; domain order ECH
- oocD (AFX60326.1; 258 aa, - strand): enoyl-CoA hydratase. predicted role: biosynthetic, additional; domain order ECH
- oocE (AFX60327.1; 420 aa, - strand): hydroxymethylglutaryl-CoA synthase. predicted role: biosynthetic; domains Chal_sti_synt_N
- oocF (AFX60328.1; 417 aa, - strand): ketosynthase. predicted role: biosynthetic; domain order PKS_KS(Trans-AT-KS)
- oocG (AFX60329.1; 83 aa, - strand): acyl carrier protein
- oocH (AFX60330.1; 44 aa, + strand): hypothetical protein
- oocI (AFX60331.1; 53 aa, + strand): hypothetical protein
- oocJ (AFX60332.1; 3657 aa, + strand): polyketide synthase. predicted role: biosynthetic; domain order PKS_DH2 - FkbH - ACP - PKS_KS(Trans-AT-KS) - Trans-AT_docking - ECH - ECH - ACP_beta - ACP_beta - PKS_KS(Trans-AT-KS) - Trans-AT_docking - PKS_DH2
- oocK (AFX60333.1; 434 aa, + strand): flavin-dependent monooxygenase. predicted role: biosynthetic, additional; domains FMO-like, Pyr_redox_2
- oocL (AFX60334.1; 2403 aa, + strand): polyketide synthase. predicted role: biosynthetic; domain order PP-binding - PKS_KS(Trans-AT-KS) - Trans-AT_docking - ACP_beta - ACP_beta - PKS_KS(Trans-AT-KS) - Trans-AT_docking - PKS_KR - PKS_PP
- oocM (AFX60335.1; 377 aa, + strand): flavin-dependent monooxygenase. predicted role: other
- oocN (AFX60336.1; 6614 aa, + strand): polyketide synthase. predicted role: biosynthetic; domain order PKS_KS(Trans-AT-KS) - PKS_PP - PKS_KS(Trans-AT-KS) - Trans-AT_docking - PKS_KR - PP-binding - PKS_KS(Trans-AT-KS) - Trans-AT_docking - PKS_DH2 - PS - PKS_KR - PP-binding - PKS_KS(Trans-AT-KS) - Trans-AT_docking - PKS_DH2 - PKS_KR - PKS_PP - PKS_PP - PKS_KS(Trans-AT-KS) - Trans-AT_docking - PP-binding - PKS_KS(Trans-AT-KS)
- oocO (AFX60337.1; 89 aa, + strand): acyl carrier protein. predicted role: biosynthetic, additional; domain order PP-binding
- oocP (AFX60338.1; 389 aa, + strand): hypothetical protein
- oocQ (AFX60339.1; 119 aa, + strand): hypothetical protein
- oocR (AFX60340.1; 2264 aa, + strand): polyketide synthase. predicted role: biosynthetic; domain order PKS_KS(Trans-AT-KS) - PKS_DH2 - PKS_PP - PKS_KS(Trans-AT-KS) - Trans-AT_docking - PKS_KR
- oocS (AFX60341.1; 5341 aa, + strand): polyketide synthase. predicted role: biosynthetic; domain order cMT - ACP - ACP_beta - PKS_KS(Trans-AT-KS) - Trans-AT_docking - PKS_DH2 - PP-binding - PKS_KS(Trans-AT-KS) - Trans-AT_docking - PKS_KR - PP-binding - PKS_KS(Trans-AT-KS) - Trans-AT_docking - PP-binding - Thioesterase - PKS_KS(Trans-AT-KS) - PP-binding - Condensation_LCL
- oocT (AFX60342.1; 276 aa, + strand): hypothetical protein
- oocU (AFX60343.1; 482 aa, + strand): flavin-dependent nitroreductase. predicted role: biosynthetic, additional
- oocV (AFX60344.1; 624 aa, + strand): acyl transferase. predicted role: biosynthetic; domain order PKS_AT - PKS_AT
- oocW (AFX60345.1; 372 aa, + strand): acyl transferase. predicted role: biosynthetic; domain order PKS_AT

References: PMID 23012376, doi:10.1002/anie.202116614, doi:10.1099/00221287-145-12-3557

This cluster makes oocydin A, oocydin B, oocydin C (MIBiG BGC0001032).

Compounds
- oocydin A: C23H31ClO8, 470.1707 Da; SMILES O=C1C[C@@H](OC(C)=O)/C(C)=C\C/C=C(Cl)/CC[C@]2([H])C[C@@]([C@@H]([C@H](O)/C=C(C)/CC(O)=O)O2)([H])O1; bioactivity: Other, Antifungal; structure evidence: Mass spectrometry [doi:10.1002/anie.202116614]; database ids npatlas:NPA024782
- oocydin B: C28H39ClO9, 554.2283 Da; SMILES O=C1C[C@@H](OC(C)=O)/C(C)=C\C/C=C(Cl)/CC[C@]2([H])C[C@@]([C@@H]([C@H](O)/C=C(C)/CC(OCC(C(C)=O)C)=O)O2)([H])O1; structure evidence: NMR [doi:10.1002/anie.202116614]
- oocydin C: C29H39ClO9, 566.2283 Da; SMILES O=C1C[C@@H](OC(C)=O)/C(C)=C\C/C=C(Cl)/CC[C@]2([H])C[C@@]([C@@H]([C@H](O)/C=C(C)/CC(OCC(C(OC)=C)=C)=O)O2)([H])O1; structure evidence: MS/MS [doi:10.1002/anie.202116614]